ECS system-related pathways: The activation of CB1/CB2 receptors has an immense effect on the fate of cells, leading them to apoptosis
The Therapeutic Aspects of the Endocannabinoid System (ECS) for Cancer and their Development: From Nature to Laboratory. Mohammed I. Khan, et al. Curr Pharm Des. 2016 Mar;22(12):1756-1766. PMC5412000, Fig. (6)

ECS system-related pathways: The activation of CB1/CB2 receptors has an immense effect on the fate of cells, leading them to apoptosis. Adenylyl cyclase is inhibited by the activation of both cannabinoid type 1 and type 2 receptors. Inhibiting various pathways — including the PI3K/Akt pathway and cAMP-dependent PKA and Ras phosphorylation — results in stimulating cell death through numerous secreted molecules, such as Bad, Bcl2, and Fos. Secreting apoptotic proteins, such as p27 and p21 via ceramide synthesis, speeds up the process of apoptosis.

Candidate Mus musculus genes, from OCR of the figure and alias matching: ac, ras, Prkaca, Bad, Fos
